Cell type: T cells CD4 memory resting
Species: Homo sapiens
Database: LM22 leukocyte signature matrix

Signature genes expressed highest in this cell type (16):
TRAT1, DPP4, CD40LG, RCAN3, TRAV13-1, RASA3, CD6, CCR6, TRAV13-2, EPB41, CD3E, ZFP36L2, ETS1, FBXL8, RPL10L, PBXIP1
